# IL27RA
Type: protein
Organism: Homo sapiens
Identifier: Q6UWB1
Protein name: Interleukin-27 receptor subunit alpha

Curated causal relations that act on it:
1. IL27 (Interleukin-27 subunit alpha) up-regulates IL27RA by binding.
  Evidence (PMID 14764690; Homo sapiens, T-lymphocyte, monocyte): Wsx-1 and glycoprotein 130 constitute a signal-transducing receptor for il-27.